Category: Ubiquitins
Organism: Homo sapiens
Source: HGNC, mainclass

Members (4):
1. RPS27A, UBA52, UBB, UBC